Pathway figure: The proposed biosynthetic pathway of trypacidin
Paper: Redundant synthesis of a conidial polyketide by two distinct secondary metabolite clusters in Aspergillus fumigatus. Kurt Throckmorton, et al. Environ Microbiol. ;18(1):246-259. PMC4750049, Fig. 3
Possible Homo sapiens genes, matched automatically to the figure's text: NDUFAB1

Caption: The proposed biosynthetic pathway of trypacidin. The protein putatively catalysing each step is indicated over the arrow, and the dehydration potentially occurs spontaneously. Genes-encoding enzymes in bold were deleted in this study, whereas the assignment of roles for enzymes that are in regular font and parentheses were made based on comparison to similar characterized biosynthetic pathways. The assignment of the methyltransferases TpcA, TpcH and TpcM was determined by analysis of a ΔtpcA strain () and comparison to the proposed cluster and biosynthetic pathway for geodin (). Note the conversion of questin to desmethylsulochrin, and similar reactions in monodictyphenone and aflatoxin biosynthesis, have multiple proposed mechanisms (,; ).
